Lactate metabolism pathway of broiler muscle affected with wooden breast (WB) myopathy (B) compared to normal breast muscle (A)
Altered expression of lactate dehydrogenase and monocarboxylate transporter involved in lactate metabolism in broiler wooden breast. Dan Zhao, et al. Poult Sci. 2020 Jan;99(1):11-20. PMC7587816, F5

Schematic representation of the lactate metabolism pathway of broiler muscle affected with wooden breast (WB) myopathy (B) compared to normal breast muscle (A). Glucose is transported to the cell cytosol by the glucose transporter (Glut), and then is converted to pyruvate, the end product of glycolysis. Under normoxic conditions (Figure ), pyruvate enters the mitochondria and produces 38 ATPs per oxidized glucose molecule, including glycolysis, tricarboxylic acid cycle (TCA cycle), and oxidative phosphorylation. In WB muscle, oxygen delivery is limited (hypoxia, Figure ). The activity of TCA cycle is decreased and the pyruvate switches to the fermentation pathway, resulting in the production of lactate by the action of lactate dehydrogenase A (LDHA). The lactate can be re-oxidized to pyruvate by LDHB activity, or it can be transported out of the cell by the monocarboxylate transporter 4 (MCT4). On the other hand, MCT1 uptakes the lactate from the circulatory system into cells. Hatched arrows denote the possible fates for lactate in WB cells. In this model, increased levels of LDHB and MCT4 are the principal proteins that regulate lactate concentrations in the WB cells (Figure ). Glut: glucose transporter. LDH: Lactate dehydrogenase. MCT: Monocarboxylate transporter. TCA: tricarboxylic acid.

Candidate Homo sapiens genes, from OCR of the figure and alias matching: SLC2A1, LDHA, LDHB
